Organism: Saccharomyces cerevisiae S288C
Source: Gene Ontology annotations (SGD)

Activated targets (1):
- PIK1 (S000005211), 1-phosphatidylinositol 4-kinase: target of 1-phosphatidylinositol 4-kinase activator activity, direct assay, PMID 10559922

Protein: FRQ1
Regulator gene: S000002781, frequenin
